Organism: Dictyoglomus turgidum (strain DSM 6724 / Z-1310)

Sub-pathway: glycine from L-serine
Step 1 of 1: Serine hydroxymethyltransferase, gene glyA (Dtur_0810), UniProt B8E008, EC 2.1.2.1
  (6R)-5,10-methylene-5,6,7,8-tetrahydrofolate + glycine + H2O = (6S)-5,6,7,8-tetrahydrofolate + L-serine [RHEA:15481]
  Cofactors: pyridoxal 5'-phosphate
  Location: Cytoplasm
  Evidence for the pathway: by sequence model

Pathway: glycine biosynthesis (amino-acid biosynthesis) in Dictyoglomus turgidum (strain DSM 6724 / Z-1310).
